microRNA 200c
KEGG ortholog K17017
Symbol: MIR200C

[Pathways]
* MicroRNAs in cancer (map05206)

[Functional classification]
* KEGG Orthology (KO) > Brite Hierarchies > Protein families: signaling and cellular processes > Exosome
* KEGG Orthology (KO) > Brite Hierarchies > RNA family > Non-coding RNAs
* Exosome > Exosomal RNA > Exosomal RNA of renal carcinoma cells
* Non-coding RNAs > Small non-coding RNA > Micro RNA

[Genes in model organisms]
* Homo sapiens (human): MIR200C
* Mus musculus (house mouse): Mir200c
* Rattus norvegicus (rat): Mir200c
* Danio rerio (zebrafish): mir200c

[References]
* Peter ME. Let-7 and miR-200 microRNAs: guardians against pluripotency and cancer progression. Cell Cycle 8:843-52 (2009) doi:10.4161/cc.8.6.7907
